Reaction: Phytoceramides + 2 FERROCYTOCHROME-B5 + O2 = Alpha-hydroxyphytoceramides + 2 FERRICYTOCHROME-B5 + H2O
Not balanced or not checked.
Compounds:
- Phytoceramides (MNXM680584; seedM:cpd27876), C19H37NO4*2, charge 0, SMILES [*]CCCCCCCCCCCCCC[C@@H](O)[C@@H](O)[C@H](CO)NC([*])=O
- FERROCYTOCHROME-B5 (MNXM726613; seedM:cpd27031), C34H30FeN4O4*, charge -2, SMILES [*][Fe-2]123N4C5=CC6=C(C=C)C(C)=C(C=C7C(C)=C(CCC(=O)[O-])C(=[N+]71)[CH+]C1=C(CCC(=O)[O-])C(C)=C(C=C4C(C=C)=C5C)N12)N63
- O2 (MNXM735438; chebi:15379), O2, charge 0, SMILES O=O
- Alpha-hydroxyphytoceramides (MNXM726459; seedM:cpd22362), C20H39NO5*2, charge 0, SMILES [*]CCCCCCCCCCCCCC[C@@H](O)[C@@H](O)[C@H](CO)NC(=O)[C@H]([*])O
- FERRICYTOCHROME-B5 (MNXM726595; seedM:cpd27029), C34H30FeN4O4*, charge -1, SMILES [*][Fe-]123N4C5=CC6=C(C=C)C(C)=C(C=C7C(C)=C(CCC(=O)[O-])C(=[N+]71)[CH+]C1=C(CCC(=O)[O-])C(C)=C(C=C4C(C=C)=C5C)N12)N63
- H2O (WATER; mnx:WATER), H2O, charge 0, SMILES [H]O[H]

The same reaction in each source database:
- ModelSEED: O2 + 2 H+ + 2 FERROCYTOCHROME-B5 + Phytoceramides = H2O + Alpha-hydroxyphytoceramides + 2 FERRICYTOCHROME-B5

Names: 4-hydroxysphinganine ceramide fatty acyl 2-hydroxylase
EC numbers: 1.14.18.6 (4-hydroxysphinganine ceramide fatty acyl 2-hydroxylase)
Source identifiers: ModelSEED rxn41318
MetaNetX MNXR183975
